Organism: Saccharomyces cerevisiae S288C
Assembly: Heteropentamer

Components:
1. tetra-mu3-sulfido-tetrairon (CHEBI:49883), 1 copy
2. REV3 (DNA polymerase zeta catalytic subunit, UniProt P14284), 1 copy
3. REV7 (DNA polymerase zeta processivity subunit, UniProt P38927), 2 copies
4. POL31 (DNA polymerase delta small subunit, UniProt P46957), 1 copy
5. POL32 (DNA polymerase delta subunit 3, UniProt P47110), 1 copy

EC: 2.7.7.7
Rhea reactions: RHEA:22508
EMDB maps: EMD-21108
Evidence: physical interaction evidence used in manual assertion (ECO:0000353); wwpdb:6V8P
References: PMID 32807989, PMID 35217661, PMID 19487673

Complex: DNA polymerase zeta complex
Complex Portal accession: CPX-1091

Low-fidelity non-essential DNA polymerase that is involved in translesion DNA synthesis. Required for the majority of spontaneous mutagenesis in wild-type yeast cells, as well as for mutagenesis associated with transcription, with double-strand break repair, and with defective DNA repair.

Properties: Assembles in a pentameric ring-like architecture with the two Rev7 subunits binding in a head-to-tail arrangement.

Gene Ontology: zeta DNA polymerase complex (GO:0016035); mitochondrion (GO:0005739); error-prone translesion synthesis (GO:0042276); DNA-directed DNA polymerase activity (GO:0003887); nucleus (GO:0005634); mismatched DNA binding (GO:0030983)